MNXR137562: PPM-mycolate-synthase

Reaction: keto-meroacid-3-mycolate-ppm (MNXM18827) + H2O (WATER) = Polyprenyl-mannose (MNXM2417) + keto-meroacid-3-mycolate (MNXM8814)
Not balanced or not checked.
Compounds:
- keto-meroacid-3-mycolate-ppm (MNXM18827; seedM:cpd16954)
- H2O (WATER; mnx:WATER), H2O, charge 0, SMILES [H]O[H]
- Polyprenyl-mannose (MNXM2417; seedM:cpd16973)
- keto-meroacid-3-mycolate (MNXM8814; seedM:cpd16953)

The same reaction in each source database:
- ModelSEED rxn13521 (PPM-mycolate-synthase; PPMMS10): H+ + keto-meroacid-3-mycolate + Polyprenyl-mannose = H2O + keto-meroacid-3-mycolate-ppm
